Possible Homo sapiens genes, matched automatically to the figure's text: HCAR2, FFAR2, IL18, MUC2, WDTC1, ATP8A2, HDAC9, HDAC1, HDAC2, HDAC3, HDAC8, HDAC4, HDAC5, HDAC7, HDAC6, HDAC10, SIRT1, SIRT2, SIRT3, SIRT4, SIRT5, SIRT6, SIRT7, HDAC11, FFAR3, FOXP3, NFKB1, HIF1A, IL10, CXCL8, IL6, TNF, IL1A, IL1B, TJP1, PRKAA1, PRKAA2, PRKAB1, PRKAB2, PRKAG1, PRKAG2, PRKAG3

Caption: The mechanism of short-chain fatty acids (SCFA) in promoting intestinal health in weaned piglets. The inhibition of histone deacetylase (HDAC) and the activation of GPRs are the key pathways for SCFA to regulate immune responses. The activation of GPR43 and GPR109A by SCFA not only promotes the secretion of IL-18, antimicrobial peptides and MUC in intestinal epithelial cells, but also promotes the chemotaxis of neutrophils and the anti-inflammatory properties of colonic macrophages and dendritic cells, thereby regulating the production of IL-10. SCFA also inhibits the activation of NF-κB by inhibiting HDAC and up-regulating the expression of GPR41, thereby reducing the concentration of pro-inflammatory factors including IL-1β, IL-6, IL-8 and TNF-α. In addition, after the inhibition of HDAC is induced by butyrate, histone acetylation at the Foxp3+ site is enhanced, which promotes the differentiation of T cells into Te cells and TReg cells. In terms of the mucosal barrier, sodium butyrate activates the Ca2+/CaMKKβ pathway by regulating SOCE, thereby activating AMPK, leading to a more stable tight junction of ZO-1 on the cell membrane to improve the structure and function of the intestinal epithelium. Additionally, butyrate entering the mitochondria reduces the activity of the pyruvate dehydrogenase complex by inhibiting HDAC. At this time, colon cells cannot convert pyruvate to acetyl-CoA through β-oxidation, resulting in inhibition of oxidative respiration. This process helps maintain the stability of HIF-1α, thereby promoting the secretion of MUC2 and increasing the thickness of the mucus layer. SCFA also maintains intestinal health by inhibiting pathogens. Bacteria need to consume huge amounts of energy to initiate H+-ATPase to pump out the excess H+ produced by SCFA dissociation, which will lead to bacterial metabolic disorders and increase osmotic pressure in cells. The interaction of undissociated SCFA with phospholipids and lipoproteins in the cell membrane also destroys the stability of the bacterial cell membrane. SCFA can also change the intracellular protein and DNA synthesis to inhibit bacterial growth and metabolism. In addition, the acidic environment produced by SCFA is conducive to the reproduction of beneficial bacteria, thereby inhibiting the growth of harmful microorganisms. GPR = G protein-coupled receptors; IL = interleukin; TNF-α = tumor necrosis factor-α; MUC = mucins; TReg = T regulatory cells; Te = effector T cells; NF-κB = nuclear factor κB; HIF-1α = hypoxia-inducible factor-1α; SOCE = store-operated calcium entry; CaMKKβ = Ca+/calmodulin-dependent protein kinase kinase-β; AMPK = AMP-activated protein kinase
Paper: Dietary nutrition, intestinal microbiota dysbiosis and post-weaning diarrhea in piglets. Xuebing Han, et al. Anim Nutr. 2024 Jun;17(NA). PMC11126776, F3
Pathway figure: Mechanism of short-chain fatty acids (SCFA) in promoting intestinal health in weaned piglets
